Relations of Homo sapiens ARSH in Comparative Toxicogenomics Database, through Pathway Commons

ARSH is affected by 2-palmitoylglycerol [PMID 37199045]; 4,4'-sulfonyldiphenol [PMID 31601247]; aflatoxin B1 [PMID 30157460]; benzo[a]pyrene [PMID 27901495, 30157460]; benzo[e]pyrene [PMID 30157460]; methapyrilene [PMID 30157460]; propanal [PMID 26079696].